Oxonic Acid
Oryctolagus cuniculus, Comparative Toxicogenomics Database, MeSH D010094

Oxonic Acid results in decreased expression of protein:
- LGALS9 (PMID 19605544)
